Reaction: L-threonine (MNXM142) + ATP (MNXM3) + L-methionine (MNXM738804) = ADP (MNXM40333) + Thr-Met (MNXM732641) + phosphate (MNXM9)
Not balanced or not checked.
Compounds:
- L-threonine (MNXM142; chebi:57926), C4H9NO3, charge 0, SMILES C[C@@H](O)[C@H]([NH3+])C(=O)[O-]
- ATP (MNXM3; chebi:30616), C10H12N5O13P3, charge -4, SMILES NC1=NC=NC2=C1N=CN2[C@@H]1O[C@H](COP(=O)([O-])OP(=O)([O-])OP(=O)([O-])[O-])[C@@H](O)[C@H]1O
- L-methionine (MNXM738804; chebi:57844), C5H11NO2S, charge 0, SMILES CSCC[C@H]([NH3+])C(=O)[O-]
- ADP (MNXM40333; chebi:456216), C10H12N5O10P2, charge -3, SMILES NC1=NC=NC2=C1N=CN2[C@@H]1O[C@H](COP(=O)([O-])OP(=O)([O-])[O-])[C@@H](O)[C@H]1O
- Thr-Met (MNXM732641; seedM:cpd15637)
- phosphate (MNXM9; chebi:43474), HO4P, charge -2, SMILES [H]OP(=O)([O-])[O-]

The same reaction in each source database:
- ModelSEED: ATP + L-Methionine + L-Threonine = ADP + Phosphate + H+ + Thr-Met

Names: L-amino acid ligase (Thr-Met); LAAL22

Source identifiers: ModelSEED rxn09911
MetaNetX MNXR145362
